Organism: Mus musculus
Source: miRTarBase
Content: experimentally tested microRNA to target interactions; genes are those of the organism named

Weak evidence from HITS-CLIP聽, PMID 24038734 (2):
Ankrd69, Hmox1

microRNA: hsa-miR-3605-5p
